alpha-naphthoflavone
Rattus norvegicus, Comparative Toxicogenomics Database, MeSH C011512

Alpha-naphthoflavone results in increased expression of mRNA:
- Cyp1a1 (PMID 1329656)
- Gdf9 (PMID 29094188)
- Jun (PMID 15897893)
- Nqo1 (PMID 17069994)

Alpha-naphthoflavone results in decreased activity of protein:
- Ahr (PMID 11516172)
- Casp3 (PMID 15710172)
- CYP1A (PMID 15916741)

Alpha-naphthoflavone results in decreased methylation of promoter:
- Cdk2, Dnajb6, Jag1 (PMID 29094188)

Alpha-naphthoflavone results in increased activity of protein:
- Cyp1a1, Nqo1 (PMID 16906435)
- Nr1i3 (PMID 27732639)

Alpha-naphthoflavone results in increased methylation of promoter:
- Akt1, Notch2 (PMID 29094188)

Alpha-naphthoflavone results in increased expression of protein:
- Cyp1a2 (PMID 20448087)
- Igfbp4 (PMID 23639626)

Alpha-naphthoflavone results in decreased acetylation of promoter:
- Igf2, Notch2 (PMID 29094188)

Interactions in context:
- [alpha-naphthoflavone co-treated with Methylcholanthrene] results in decreased acetylation of ADAMTS1 promoter (PMID 29094188)
- alpha-naphthoflavone inhibits the reaction [Methylcholanthrene results in decreased acetylation of ADAMTS1 promoter] (PMID 29094188)
- alpha-naphthoflavone inhibits the reaction [Methylcholanthrene results in decreased expression of ADAMTS1 mRNA] (PMID 29094188)
- alpha-naphthoflavone inhibits the reaction [Methylcholanthrene results in increased methylation of ADAMTS1 promoter] (PMID 29094188)
- AHR gene mutant form inhibits the reaction [alpha-naphthoflavone results in increased expression of IGFBP4 protein] (PMID 23639626)
- AHR protein promotes the reaction [alpha-naphthoflavone results in decreased expression of CDH13 mRNA] (PMID 12559965)
- alpha-naphthoflavone binds to and results in decreased activity of AHR protein (PMID 12559965, 15459018)
- alpha-naphthoflavone binds to and results in increased activity of AHR protein (PMID 20634293)
- alpha-naphthoflavone inhibits the reaction [hydroquinone results in increased expression of AHR protein] (PMID 29935983)
- alpha-naphthoflavone inhibits the reaction [Methylcholanthrene promotes the reaction [AHR protein binds to BAX promoter]] (PMID 29094188)
- alpha-naphthoflavone inhibits the reaction [Methylcholanthrene promotes the reaction [AHR protein binds to CASP9 promoter]] (PMID 29094188)
- alpha-naphthoflavone inhibits the reaction [Methylcholanthrene promotes the reaction [AHR protein binds to CDK2 promoter]] (PMID 29094188)
- alpha-naphthoflavone inhibits the reaction [Methylcholanthrene promotes the reaction [AHR protein binds to DNAJB6 promoter]] (PMID 29094188)
- alpha-naphthoflavone inhibits the reaction [Methylcholanthrene promotes the reaction [AHR protein binds to HES1 promoter]] (PMID 29094188)
- alpha-naphthoflavone inhibits the reaction [Methylcholanthrene promotes the reaction [AHR protein binds to ICAM1 promoter]] (PMID 29094188)
- alpha-naphthoflavone inhibits the reaction [Methylcholanthrene promotes the reaction [AHR protein binds to IGF2 promoter]] (PMID 29094188)
- alpha-naphthoflavone inhibits the reaction [Methylcholanthrene promotes the reaction [AHR protein binds to JAG1 promoter]] (PMID 29094188)
- alpha-naphthoflavone inhibits the reaction [Methylcholanthrene promotes the reaction [AHR protein binds to SP1 promoter]] (PMID 29094188)
- alpha-naphthoflavone inhibits the reaction [Tetrachlorodibenzodioxin results in increased activity of AHR protein] (PMID 7669069)
- alpha-naphthoflavone inhibits the reaction [[Tetrachlorodibenzodioxin results in increased activity of AHR protein] which results in increased expression of CYP1A1 mRNA] (PMID 7669069)
- alpha-naphthoflavone inhibits the reaction [Tetrachlorodibenzodioxin results in increased localization of and results in increased activity of AHR protein] (PMID 1329656)
- alpha-naphthoflavone promotes the reaction [beta-Naphthoflavone results in decreased expression of AHR mRNA] (PMID 22975028)
- [alpha-naphthoflavone results in decreased activity of AHR protein] which results in decreased expression of CYP1A1 mRNA (PMID 11516172)
- alpha-naphthoflavone inhibits the reaction [Methylcholanthrene results in decreased acetylation of AKT1 promoter] (PMID 29094188)
- alpha-naphthoflavone inhibits the reaction [Methylcholanthrene results in increased expression of AKT1 mRNA] (PMID 29094188)
- alpha-naphthoflavone inhibits the reaction [Methylcholanthrene results in increased expression of BAX mRNA] (PMID 29094188)
- alpha-naphthoflavone inhibits the reaction [Methylcholanthrene results in increased methylation of BAX promoter] (PMID 29094188)
- [Methylcholanthrene co-treated with alpha-naphthoflavone] results in increased expression of BMP15 mRNA (PMID 29094188)
- alpha-naphthoflavone inhibits the reaction [Methylcholanthrene results in increased expression of CALR mRNA] (PMID 29094188)
- [alpha-naphthoflavone co-treated with Methylcholanthrene] results in decreased acetylation of CASP9 promoter (PMID 29094188)
- alpha-naphthoflavone inhibits the reaction [Methylcholanthrene results in increased expression of CASP9 mRNA] (PMID 29094188)
- alpha-naphthoflavone inhibits the reaction [Methylcholanthrene results in increased methylation of CASP9 promoter] (PMID 29094188)
- alpha-naphthoflavone inhibits the reaction [Methylcholanthrene results in decreased expression of CD9 mRNA] (PMID 29094188)
- alpha-naphthoflavone inhibits the reaction [9,10-Dimethyl-1,2-benzanthracene results in decreased expression of CDH13 mRNA] (PMID 12559965)
- alpha-naphthoflavone inhibits the reaction [Benzo(a)pyrene results in decreased expression of CDH13 mRNA] (PMID 12559965)
- alpha-naphthoflavone inhibits the reaction [Tetrachlorodibenzodioxin results in decreased expression of CDH13 mRNA] (PMID 12559965)
- alpha-naphthoflavone inhibits the reaction [Methylcholanthrene results in decreased methylation of CDK2 promoter] (PMID 29094188)
- alpha-naphthoflavone inhibits the reaction [Methylcholanthrene results in increased acetylation of CDK2 promoter] (PMID 29094188)
- alpha-naphthoflavone inhibits the reaction [Methylcholanthrene results in increased expression of CDK2 mRNA] (PMID 29094188)
- alpha-naphthoflavone inhibits the reaction [Methylcholanthrene results in increased acetylation of CYP1A1 promoter] (PMID 29094188)
- alpha-naphthoflavone inhibits the reaction [Methylcholanthrene results in increased expression of CYP1A1 mRNA] (PMID 27163632)
- alpha-naphthoflavone inhibits the reaction [Methylcholanthrene results in increased methylation of CYP1A1 promoter] (PMID 29094188)
- alpha-naphthoflavone inhibits the reaction [norisoboldine results in increased expression of CYP1A1 mRNA] (PMID 26221077)
- alpha-naphthoflavone inhibits the reaction [Tetrachlorodibenzodioxin results in increased activity of CYP1A1 protein] (PMID 1329656, 18493746)
- alpha-naphthoflavone inhibits the reaction [Tetrachlorodibenzodioxin results in increased expression of CYP1A1 mRNA] (PMID 1329656)
- alpha-naphthoflavone inhibits the reaction [Tetrachlorodibenzodioxin results in increased expression of CYP1A1 protein] (PMID 11339718)
- alpha-naphthoflavone promotes the reaction [beta-Naphthoflavone results in increased expression of CYP1A1 mRNA] (PMID 22975028)
- [alpha-naphthoflavone results in decreased activity of CYP1A1 protein] inhibits the reaction [Vinyl Compounds analog results in decreased susceptibility to sodium arsenite] (PMID 21621526)
- [2-amino-3,8-dimethylimidazo(4,5-f)quinoxaline co-treated with alpha-naphthoflavone] results in increased expression of CYP1A2 protein (PMID 20448087)
- alpha-naphthoflavone inhibits the reaction [Tetrachlorodibenzodioxin results in increased activity of CYP1A2 protein] (PMID 18493746)
- alpha-naphthoflavone inhibits the reaction [Methylcholanthrene results in increased expression of CYP1B1 mRNA] (PMID 27163632)
- alpha-naphthoflavone inhibits the reaction [Methylcholanthrene results in increased expression of DDR2 mRNA] (PMID 29094188)
- alpha-naphthoflavone inhibits the reaction [Methylcholanthrene results in increased expression of DDX5 mRNA] (PMID 29094188)
- alpha-naphthoflavone inhibits the reaction [Methylcholanthrene results in increased expression of DLL1 mRNA] (PMID 29094188)
- alpha-naphthoflavone inhibits the reaction [Methylcholanthrene results in increased acetylation of DNAJB6 promoter] (PMID 29094188)
- alpha-naphthoflavone inhibits the reaction [Methylcholanthrene results in increased expression of DNAJB6 mRNA] (PMID 29094188)
- alpha-naphthoflavone inhibits the reaction [Methylcholanthrene results in increased methylation of DNAJB6 promoter] (PMID 29094188)
- [alpha-naphthoflavone co-treated with beta-Naphthoflavone] results in decreased expression of ESR1 mRNA (PMID 22975028)
- alpha-naphthoflavone inhibits the reaction [Methylcholanthrene results in decreased expression of ESR1 mRNA] (PMID 29094188)
- [alpha-naphthoflavone co-treated with beta-Naphthoflavone] results in decreased expression of ESR2 mRNA (PMID 22975028)
- alpha-naphthoflavone inhibits the reaction [Methylcholanthrene results in increased expression of FOXN3 mRNA] (PMID 29094188)
- [Methylcholanthrene co-treated with alpha-naphthoflavone] results in increased expression of FOXO3 mRNA (PMID 29094188)
- [Methylcholanthrene co-treated with alpha-naphthoflavone] results in increased expression of GDF9 mRNA (PMID 29094188)
- alpha-naphthoflavone inhibits the reaction [Methylcholanthrene results in increased expression of HES1 mRNA] (PMID 29094188)
- alpha-naphthoflavone inhibits the reaction [Benzo(a)pyrene results in decreased expression of HMGCR mRNA] (PMID 19931295)
- alpha-naphthoflavone inhibits the reaction [Benzo(a)pyrene results in decreased expression of HMGCR protein] (PMID 19931295)
- alpha-naphthoflavone inhibits the reaction [Methylcholanthrene results in increased expression of HSPA8 mRNA] (PMID 29094188)
- alpha-naphthoflavone inhibits the reaction [2,3',4,4',5-pentachlorobiphenyl results in increased expression of ICAM1 mRNA] (PMID 26519956)
- alpha-naphthoflavone inhibits the reaction [Methylcholanthrene results in increased acetylation of ICAM1 promoter] (PMID 29094188)
- alpha-naphthoflavone inhibits the reaction [Methylcholanthrene results in increased expression of ICAM1 mRNA] (PMID 29094188)
- alpha-naphthoflavone inhibits the reaction [Methylcholanthrene results in increased acetylation of IGF2 promoter] (PMID 29094188)
- alpha-naphthoflavone inhibits the reaction [Methylcholanthrene results in increased expression of IGF2 mRNA] (PMID 29094188)
- alpha-naphthoflavone inhibits the reaction [Methylcholanthrene results in increased methylation of IGF2 promoter] (PMID 29094188)
- alpha-naphthoflavone inhibits the reaction [2,3',4,4',5-pentachlorobiphenyl results in increased expression of IL6 mRNA] (PMID 26519956)
- alpha-naphthoflavone inhibits the reaction [Methylcholanthrene results in decreased expression of ITGB8 mRNA] (PMID 29094188)
- alpha-naphthoflavone inhibits the reaction [Methylcholanthrene results in increased acetylation of JAG1 promoter] (PMID 29094188)
- alpha-naphthoflavone inhibits the reaction [Methylcholanthrene results in increased expression of JAG1 mRNA] (PMID 29094188)
- alpha-naphthoflavone inhibits the reaction [Methylcholanthrene results in increased methylation of JAG1 promoter] (PMID 29094188)
- alpha-naphthoflavone inhibits the reaction [Benzo(a)pyrene results in increased expression of MMP1 mRNA] (PMID 19022365)
- alpha-naphthoflavone inhibits the reaction [Benzo(a)pyrene results in increased expression of MMP2 mRNA] (PMID 19022365)
- alpha-naphthoflavone inhibits the reaction [Benzo(a)pyrene results in increased expression of MMP3 mRNA] (PMID 19022365)
- alpha-naphthoflavone inhibits the reaction [Benzo(a)pyrene results in increased expression of MMP9 mRNA] (PMID 19022365)
- alpha-naphthoflavone inhibits the reaction [Benzo(a)pyrene results in decreased expression of MYC protein] (PMID 22100782)
- alpha-naphthoflavone inhibits the reaction [Benzo(a)pyrene results in increased expression of NOS2 protein] (PMID 26086121)
- alpha-naphthoflavone inhibits the reaction [Methylcholanthrene results in decreased acetylation of NOTCH2 promoter] (PMID 29094188)
- alpha-naphthoflavone inhibits the reaction [Methylcholanthrene results in increased expression of NOTCH2 mRNA] (PMID 29094188)
- alpha-naphthoflavone inhibits the reaction [Methylcholanthrene results in increased methylation of NOTCH2 promoter] (PMID 29094188)
- alpha-naphthoflavone inhibits the reaction [Tetrachlorodibenzodioxin affects the localization of PRKCB protein] (PMID 16797713)
- alpha-naphthoflavone inhibits the reaction [Tetrachlorodibenzodioxin results in increased localization of PRKCB protein] (PMID 17222441)
- alpha-naphthoflavone promotes the reaction [beta-Naphthoflavone results in decreased expression of PRL mRNA] (PMID 22975028)
- alpha-naphthoflavone inhibits the reaction [Tetrachlorodibenzodioxin results in increased expression of RACK1 protein] (PMID 16797713, 17222441)
- alpha-naphthoflavone inhibits the reaction [2,3',4,4',5-pentachlorobiphenyl results in decreased expression of SLC5A5 protein] (PMID 26519956)
- alpha-naphthoflavone inhibits the reaction [Methylcholanthrene results in increased acetylation of SP1 promoter] (PMID 29094188)
- alpha-naphthoflavone inhibits the reaction [Methylcholanthrene results in increased expression of SP1 mRNA] (PMID 29094188)
- alpha-naphthoflavone promotes the reaction [beta-Naphthoflavone results in decreased expression of TGFB1 mRNA] (PMID 22975028)
- alpha-naphthoflavone inhibits the reaction [Tetrachlorodibenzodioxin inhibits the reaction [leptomycin B results in increased expression of TP53 protein]] (PMID 15459018)
- alpha-naphthoflavone inhibits the reaction [norisoboldine results in decreased expression of VEGFA mRNA] (PMID 26221077)

Effects on cell and tissue processes:
- alpha-naphthoflavone inhibits the reaction [Methylcholanthrene results in decreased antral ovarian follicle growth], in Ovarian Follicle (PMID 27163632)
- alpha-naphthoflavone inhibits the reaction [Methylcholanthrene results in increased apoptotic process], in Ovarian Follicle (PMID 31712135)
- alpha-naphthoflavone promotes the reaction [usnic acid results in decreased ATP biosynthetic process], in Hepatocytes, Cells, Cultured (PMID 23686521)
- alpha-naphthoflavone inhibits the reaction [perampanel results in decreased cellular metabolic process], in Hepatocytes, Cells, Cultured (PMID 35200000)
- alpha-naphthoflavone promotes the reaction [usnic acid results in decreased cellular respiration], in Hepatocytes, Cells, Cultured (PMID 23686521)
- alpha-naphthoflavone affects cellular response to DNA damage stimulus, in Bone Marrow, Cells (PMID 27163632)
- alpha-naphthoflavone inhibits the reaction [Methylcholanthrene results in increased cellular response to DNA damage stimulus], in Bone Marrow, Cells (PMID 27163632)
- alpha-naphthoflavone inhibits the reaction [Methylcholanthrene results in increased cellular response to DNA damage stimulus], in Oocytes (PMID 31712135)
- alpha-naphthoflavone inhibits the reaction [Methylcholanthrene results in decreased chromosome organization], in Bone Marrow Cells (PMID 31712135)
- alpha-naphthoflavone inhibits the reaction [Methylcholanthrene results in decreased chromosome organization involved in meiotic cell cycle], in Oocytes (PMID 31712135)
- alpha-naphthoflavone inhibits the reaction [Methylcholanthrene results in decreased initiation of primordial ovarian follicle growth], in Ovarian Follicle (PMID 27163632)
- alpha-naphthoflavone promotes the reaction [usnic acid results in increased necrotic cell death], in Hepatocytes, Cells, Cultured (PMID 23686521)
- alpha-naphthoflavone inhibits the reaction [Benzo(a)pyrene affects nitric oxide biosynthetic process], in Liver, Epithelial Cells, Cell Line (PMID 26086121)
- alpha-naphthoflavone inhibits the reaction [Methylcholanthrene results in decreased oocyte growth], in Oocytes (PMID 31712135)
- alpha-naphthoflavone inhibits the reaction [Methylcholanthrene results in decreased ovarian follicle development], in Ovary (PMID 31712135)
- alpha-naphthoflavone results in increased ovarian follicle development, in Ovary (PMID 31712135)
- alpha-naphthoflavone inhibits the reaction [Methylcholanthrene results in decreased ovulation], in Ovary (PMID 31712135)
- alpha-naphthoflavone inhibits the reaction [NADP results in increased oxidative demethylation], in Liver, Microsomes (PMID 8498088)
- alpha-naphthoflavone inhibits the reaction [[NADP results in increased oxidative demethylation] which results in decreased methylation of tangeretin], in Liver, Microsomes (PMID 8498088)
- alpha-naphthoflavone inhibits the reaction [[NADP results in increased oxidative demethylation] which results in increased chemical synthesis of Formaldehyde], in Liver, Microsomes (PMID 8498088)
- alpha-naphthoflavone affects polyamine metabolic process, in Microsomes, Liver (PMID 38346634)
- [alpha-naphthoflavone affects polyamine metabolic process] which results in decreased metabolism of N-(1,3-dimethylbutyl)-N'-phenyl-p-phenylenediamine quinone, in Microsomes, Liver (PMID 38346634)
- alpha-naphthoflavone inhibits the reaction [1,2,5,6-dibenzanthracene results in increased positive regulation of apoptotic process], in Hepatocytes (PMID 31368503)
- alpha-naphthoflavone inhibits the reaction [Benzo(a)pyrene results in increased positive regulation of apoptotic process], in Hepatocytes (PMID 31368503)
- alpha-naphthoflavone inhibits the reaction [1,2,5,6-dibenzanthracene results in increased positive regulation of exosomal secretion], in Hepatocytes (PMID 31368503)
- alpha-naphthoflavone inhibits the reaction [Benzo(a)pyrene results in increased positive regulation of exosomal secretion], in Hepatocytes (PMID 31368503)
- alpha-naphthoflavone inhibits the reaction [Methylcholanthrene results in decreased preantral ovarian follicle growth], in Ovarian Follicle (PMID 27163632)
- alpha-naphthoflavone inhibits the reaction [Methylcholanthrene results in decreased primary ovarian follicle growth], in Ovarian Follicle (PMID 27163632)
- alpha-naphthoflavone affects quinone metabolic process, in Microsomes, Liver (PMID 38346634)
- [alpha-naphthoflavone affects quinone metabolic process] which results in decreased metabolism of N-(1,3-dimethylbutyl)-N'-phenyl-p-phenylenediamine quinone, in Microsomes, Liver (PMID 38346634)
- alpha-naphthoflavone inhibits the reaction [hydroquinone results in increased reactive oxygen species biosynthetic process], in Neutrophils (PMID 29935983)
- alpha-naphthoflavone inhibits the reaction [Benzo(a)pyrene affects regulation of mitochondrial membrane potential], in Liver, Epithelial Cells, Cell Line (PMID 26086121)
- alpha-naphthoflavone inhibits the reaction [Methylcholanthrene affects regulation of ovulation], in Ovarian Follicle (PMID 27163632)
- alpha-naphthoflavone results in decreased xenobiotic metabolic process, in Hepatocytes, Cell Line, Tumor (PMID 27159630)
- alpha-naphthoflavone results in decreased xenobiotic metabolic process, in Heart, Microsomes (PMID 32370496)
- [alpha-naphthoflavone results in decreased xenobiotic metabolic process] which results in decreased alkylation of 3-cyano-7-ethoxycoumarin, in Hepatocytes, Cell Line, Tumor (PMID 27159630)
- [alpha-naphthoflavone results in decreased xenobiotic metabolic process] which results in decreased metabolism of Gefitinib, in Heart, Microsomes (PMID 32370496)
